Glycodeoxycholic Acid (part 6 of 10)
Homo sapiens, Comparative Toxicogenomics Database, MeSH D006002

- [Glycochenodeoxycholic Acid co-treated with Deoxycholic Acid co-treated with Chenodeoxycholic Acid co-treated with Glycodeoxycholic Acid co-treated with Glycocholic Acid co-treated with Acetaminophen] results in decreased expression of HSD3B7 mRNA (PMID 33819548)
- [Glycochenodeoxycholic Acid co-treated with Deoxycholic Acid co-treated with Chenodeoxycholic Acid co-treated with Glycodeoxycholic Acid co-treated with Glycocholic Acid co-treated with Cyclosporine] results in decreased expression of HSD3B7 mRNA (PMID 33819548)
- [Atazanavir Sulfate co-treated with Glycochenodeoxycholic Acid co-treated with Deoxycholic Acid co-treated with Chenodeoxycholic Acid co-treated with Glycodeoxycholic Acid co-treated with Glycocholic Acid] results in decreased expression of HSPA5 mRNA (PMID 32152650)
- [Cyclosporine co-treated with Glycochenodeoxycholic Acid co-treated with Deoxycholic Acid co-treated with Chenodeoxycholic Acid co-treated with Glycodeoxycholic Acid co-treated with Glycocholic Acid] results in increased expression of HSPA5 mRNA (PMID 32152650)
- [Glycochenodeoxycholic Acid co-treated with Deoxycholic Acid co-treated with Chenodeoxycholic Acid co-treated with Glycodeoxycholic Acid co-treated with Glycocholic Acid] results in decreased expression of HSPA5 mRNA (PMID 32152650)
- [nefazodone co-treated with Glycochenodeoxycholic Acid co-treated with Deoxycholic Acid co-treated with Chenodeoxycholic Acid co-treated with Glycodeoxycholic Acid co-treated with Glycocholic Acid] results in increased expression of HSPA5 mRNA (PMID 32152650)
- [Triclosan co-treated with Glycochenodeoxycholic Acid co-treated with Deoxycholic Acid co-treated with Chenodeoxycholic Acid co-treated with Glycodeoxycholic Acid co-treated with Glycocholic Acid] results in increased expression of HSPA6 mRNA (PMID 34589561)
- [Cyclosporine co-treated with Glycochenodeoxycholic Acid co-treated with Deoxycholic Acid co-treated with Chenodeoxycholic Acid co-treated with Glycodeoxycholic Acid co-treated with Glycocholic Acid] results in increased expression of HSPB8 mRNA (PMID 32152650)
- [6-hydroxy-5-((p- sulfophenyl)azo)-2-naphthalenesulfonic acid disodium salt co-treated with Glycochenodeoxycholic Acid co-treated with Deoxycholic Acid co-treated with Chenodeoxycholic Acid co-treated with Glycodeoxycholic Acid co-treated with Glycocholic Acid] results in increased expression of HTATIP2 mRNA (PMID 34589561)
- [Glycochenodeoxycholic Acid co-treated with Deoxycholic Acid co-treated with Chenodeoxycholic Acid co-treated with Glycodeoxycholic Acid co-treated with Glycocholic Acid co-treated with Atazanavir Sulfate] results in increased expression of IER3 mRNA (PMID 33819548)
- [Glycochenodeoxycholic Acid co-treated with Deoxycholic Acid co-treated with Chenodeoxycholic Acid co-treated with Glycodeoxycholic Acid co-treated with Glycocholic Acid co-treated with Cyclosporine] results in increased expression of IER3 mRNA (PMID 33819548)
- [Glycochenodeoxycholic Acid co-treated with Deoxycholic Acid co-treated with Chenodeoxycholic Acid co-treated with Glycodeoxycholic Acid co-treated with Glycocholic Acid co-treated with nefazodone] results in increased expression of IER3 mRNA (PMID 33819548)
- [Glycochenodeoxycholic Acid co-treated with Deoxycholic Acid co-treated with Chenodeoxycholic Acid co-treated with Glycodeoxycholic Acid co-treated with Glycocholic Acid co-treated with 6-hydroxy-5-((p- sulfophenyl)azo)-2-naphthalenesulfonic acid disodium salt] results in decreased expression of IFI16 mRNA (PMID 33819548)
- [Glycochenodeoxycholic Acid co-treated with Deoxycholic Acid co-treated with Chenodeoxycholic Acid co-treated with Glycodeoxycholic Acid co-treated with Glycocholic Acid co-treated with Atazanavir Sulfate] results in increased expression of IFI16 mRNA (PMID 33819548)
- [Glycochenodeoxycholic Acid co-treated with Deoxycholic Acid co-treated with Chenodeoxycholic Acid co-treated with Glycodeoxycholic Acid co-treated with Glycocholic Acid co-treated with Cyclosporine] results in increased expression of IFI16 mRNA (PMID 33819548)
- [Glycochenodeoxycholic Acid co-treated with Deoxycholic Acid co-treated with Chenodeoxycholic Acid co-treated with Glycodeoxycholic Acid co-treated with Glycocholic Acid co-treated with nefazodone] results in increased expression of IFI16 mRNA (PMID 33819548)
- [Glycochenodeoxycholic Acid co-treated with Deoxycholic Acid co-treated with Chenodeoxycholic Acid co-treated with Glycodeoxycholic Acid co-treated with Glycocholic Acid co-treated with Tartrazine] results in increased expression of IFI16 mRNA (PMID 33819548)
- [Glycochenodeoxycholic Acid co-treated with Deoxycholic Acid co-treated with Chenodeoxycholic Acid co-treated with Glycodeoxycholic Acid co-treated with Glycocholic Acid co-treated with Acetaminophen] results in decreased expression of IFI27 mRNA (PMID 33819548)
- [Glycochenodeoxycholic Acid co-treated with Deoxycholic Acid co-treated with Chenodeoxycholic Acid co-treated with Glycodeoxycholic Acid co-treated with Glycocholic Acid co-treated with Atazanavir Sulfate] results in increased expression of IFI27 mRNA (PMID 33819548)
- [Glycochenodeoxycholic Acid co-treated with Deoxycholic Acid co-treated with Chenodeoxycholic Acid co-treated with Glycodeoxycholic Acid co-treated with Glycocholic Acid co-treated with Cyclosporine] results in increased expression of IFI27 mRNA (PMID 33819548)
- [Glycochenodeoxycholic Acid co-treated with Deoxycholic Acid co-treated with Chenodeoxycholic Acid co-treated with Glycodeoxycholic Acid co-treated with Glycocholic Acid co-treated with nefazodone] results in increased expression of IFI27 mRNA (PMID 33819548)
- [Glycochenodeoxycholic Acid co-treated with Deoxycholic Acid co-treated with Chenodeoxycholic Acid co-treated with Glycodeoxycholic Acid co-treated with Glycocholic Acid co-treated with Tartrazine] results in increased expression of IFI27 mRNA (PMID 33819548)
- [Glycochenodeoxycholic Acid co-treated with Deoxycholic Acid co-treated with Chenodeoxycholic Acid co-treated with Glycodeoxycholic Acid co-treated with Glycocholic Acid] results in increased expression of IFI27 mRNA (PMID 33819548)
- [Triclosan co-treated with Glycochenodeoxycholic Acid co-treated with Deoxycholic Acid co-treated with Chenodeoxycholic Acid co-treated with Glycodeoxycholic Acid co-treated with Glycocholic Acid] results in increased expression of IFI27 mRNA (PMID 34589561)
- [Triclosan co-treated with Glycochenodeoxycholic Acid co-treated with Deoxycholic Acid co-treated with Chenodeoxycholic Acid co-treated with Glycodeoxycholic Acid co-treated with Glycocholic Acid] results in increased expression of IFI44 mRNA (PMID 34589561)
- [Triclosan co-treated with Glycochenodeoxycholic Acid co-treated with Deoxycholic Acid co-treated with Chenodeoxycholic Acid co-treated with Glycodeoxycholic Acid co-treated with Glycocholic Acid] results in increased expression of IFI44L mRNA (PMID 34589561)
- [Triclosan co-treated with Glycochenodeoxycholic Acid co-treated with Deoxycholic Acid co-treated with Chenodeoxycholic Acid co-treated with Glycodeoxycholic Acid co-treated with Glycocholic Acid] results in increased expression of IFI6 mRNA (PMID 34589561)
- [Triclosan co-treated with Glycochenodeoxycholic Acid co-treated with Deoxycholic Acid co-treated with Chenodeoxycholic Acid co-treated with Glycodeoxycholic Acid co-treated with Glycocholic Acid] results in increased expression of IFIT1 mRNA (PMID 34589561)
- [Triclosan co-treated with Glycochenodeoxycholic Acid co-treated with Deoxycholic Acid co-treated with Chenodeoxycholic Acid co-treated with Glycodeoxycholic Acid co-treated with Glycocholic Acid] results in increased expression of IFIT3 mRNA (PMID 34589561)
- [Triclosan co-treated with Glycochenodeoxycholic Acid co-treated with Deoxycholic Acid co-treated with Chenodeoxycholic Acid co-treated with Glycodeoxycholic Acid co-treated with Glycocholic Acid] results in increased expression of IFITM1 mRNA (PMID 34589561)
- [Acetaminophen co-treated with Glycochenodeoxycholic Acid co-treated with Deoxycholic Acid co-treated with Chenodeoxycholic Acid co-treated with Glycodeoxycholic Acid co-treated with Glycocholic Acid] results in increased expression of IFRD1 mRNA (PMID 34589561)
- [Glycochenodeoxycholic Acid co-treated with Deoxycholic Acid co-treated with Chenodeoxycholic Acid co-treated with Glycodeoxycholic Acid co-treated with Glycocholic Acid] results in increased expression of IGF1 mRNA (PMID 34589561)
- [Glycochenodeoxycholic Acid co-treated with Deoxycholic Acid co-treated with Chenodeoxycholic Acid co-treated with Glycodeoxycholic Acid co-treated with Glycocholic Acid co-treated with 6-hydroxy-5-((p- sulfophenyl)azo)-2-naphthalenesulfonic acid disodium salt] results in increased expression of IGFBP1 mRNA (PMID 33819548)
- [Glycochenodeoxycholic Acid co-treated with Deoxycholic Acid co-treated with Chenodeoxycholic Acid co-treated with Glycodeoxycholic Acid co-treated with Glycocholic Acid co-treated with Acetaminophen] results in decreased expression of IGFBP1 mRNA (PMID 33819548)
- [Glycochenodeoxycholic Acid co-treated with Deoxycholic Acid co-treated with Chenodeoxycholic Acid co-treated with Glycodeoxycholic Acid co-treated with Glycocholic Acid co-treated with Atazanavir Sulfate] results in increased expression of IGFBP1 mRNA (PMID 33819548)
- [Glycochenodeoxycholic Acid co-treated with Deoxycholic Acid co-treated with Chenodeoxycholic Acid co-treated with Glycodeoxycholic Acid co-treated with Glycocholic Acid co-treated with Cyclosporine] results in increased expression of IGFBP1 mRNA (PMID 33819548)
- [Glycochenodeoxycholic Acid co-treated with Deoxycholic Acid co-treated with Chenodeoxycholic Acid co-treated with Glycodeoxycholic Acid co-treated with Glycocholic Acid co-treated with nefazodone] results in increased expression of IGFBP1 mRNA (PMID 33819548)
- [Glycochenodeoxycholic Acid co-treated with Deoxycholic Acid co-treated with Chenodeoxycholic Acid co-treated with Glycodeoxycholic Acid co-treated with Glycocholic Acid] results in decreased expression of IGFBP1 mRNA (PMID 33819548)
- [Acetaminophen co-treated with Glycochenodeoxycholic Acid co-treated with Deoxycholic Acid co-treated with Chenodeoxycholic Acid co-treated with Glycodeoxycholic Acid co-treated with Glycocholic Acid] results in increased expression of IGFBP3 mRNA (PMID 34589561)
- [Glycochenodeoxycholic Acid co-treated with Deoxycholic Acid co-treated with Chenodeoxycholic Acid co-treated with Glycodeoxycholic Acid co-treated with Glycocholic Acid co-treated with 6-hydroxy-5-((p- sulfophenyl)azo)-2-naphthalenesulfonic acid disodium salt] results in increased expression of IL1R1 mRNA (PMID 33819548)
- [Glycochenodeoxycholic Acid co-treated with Deoxycholic Acid co-treated with Chenodeoxycholic Acid co-treated with Glycodeoxycholic Acid co-treated with Glycocholic Acid co-treated with Acetaminophen] results in increased expression of IL1R1 mRNA (PMID 33819548)
- [Glycochenodeoxycholic Acid co-treated with Deoxycholic Acid co-treated with Chenodeoxycholic Acid co-treated with Glycodeoxycholic Acid co-treated with Glycocholic Acid co-treated with Tartrazine] results in increased expression of IL1R1 mRNA (PMID 33819548)
- [Glycochenodeoxycholic Acid co-treated with Deoxycholic Acid co-treated with Chenodeoxycholic Acid co-treated with Glycodeoxycholic Acid co-treated with Glycocholic Acid co-treated with Triclosan] results in increased expression of IL1R1 mRNA (PMID 33819548)
- [Tartrazine co-treated with Glycochenodeoxycholic Acid co-treated with Deoxycholic Acid co-treated with Chenodeoxycholic Acid co-treated with Glycodeoxycholic Acid co-treated with Glycocholic Acid] results in increased expression of IL1RL1 mRNA (PMID 34589561)
- [Glycochenodeoxycholic Acid co-treated with Deoxycholic Acid co-treated with Chenodeoxycholic Acid co-treated with Glycodeoxycholic Acid co-treated with Glycocholic Acid co-treated with 6-hydroxy-5-((p- sulfophenyl)azo)-2-naphthalenesulfonic acid disodium salt] results in decreased expression of IL6 mRNA (PMID 33819548)
- [Glycochenodeoxycholic Acid co-treated with Deoxycholic Acid co-treated with Chenodeoxycholic Acid co-treated with Glycodeoxycholic Acid co-treated with Glycocholic Acid co-treated with Atazanavir Sulfate] results in decreased expression of IL6 mRNA (PMID 33819548)
- [Glycochenodeoxycholic Acid co-treated with Deoxycholic Acid co-treated with Chenodeoxycholic Acid co-treated with Glycodeoxycholic Acid co-treated with Glycocholic Acid co-treated with Cyclosporine] results in increased expression of IL6 mRNA (PMID 33819548)
- [Glycochenodeoxycholic Acid co-treated with Deoxycholic Acid co-treated with Chenodeoxycholic Acid co-treated with Glycodeoxycholic Acid co-treated with Glycocholic Acid] results in decreased expression of IL6 mRNA (PMID 33819548)
- [Tartrazine co-treated with Glycochenodeoxycholic Acid co-treated with Deoxycholic Acid co-treated with Chenodeoxycholic Acid co-treated with Glycodeoxycholic Acid co-treated with Glycocholic Acid] results in increased expression of IL6 mRNA (PMID 34589561)
- [Glycochenodeoxycholic Acid co-treated with Deoxycholic Acid co-treated with Chenodeoxycholic Acid co-treated with Glycodeoxycholic Acid co-treated with Glycocholic Acid] results in decreased expression of INHBA mRNA (PMID 34589561)
- [6-hydroxy-5-((p- sulfophenyl)azo)-2-naphthalenesulfonic acid disodium salt co-treated with Glycochenodeoxycholic Acid co-treated with Deoxycholic Acid co-treated with Chenodeoxycholic Acid co-treated with Glycodeoxycholic Acid co-treated with Glycocholic Acid] results in increased expression of INSC mRNA (PMID 34589561)
- [Triclosan co-treated with Glycochenodeoxycholic Acid co-treated with Deoxycholic Acid co-treated with Chenodeoxycholic Acid co-treated with Glycodeoxycholic Acid co-treated with Glycocholic Acid] results in increased expression of ISG15 mRNA (PMID 34589561)
- [Glycochenodeoxycholic Acid co-treated with Deoxycholic Acid co-treated with Chenodeoxycholic Acid co-treated with Glycodeoxycholic Acid co-treated with Glycocholic Acid] results in increased expression of ITIH3 mRNA (PMID 34589561)
- [Triclosan co-treated with Glycochenodeoxycholic Acid co-treated with Deoxycholic Acid co-treated with Chenodeoxycholic Acid co-treated with Glycodeoxycholic Acid co-treated with Glycocholic Acid] results in increased expression of ITIH3 mRNA (PMID 34589561)
- [Atazanavir Sulfate co-treated with Glycochenodeoxycholic Acid co-treated with Deoxycholic Acid co-treated with Chenodeoxycholic Acid co-treated with Glycodeoxycholic Acid co-treated with Glycocholic Acid] results in increased expression of JUN mRNA (PMID 32152650)
- [Cyclosporine co-treated with Glycochenodeoxycholic Acid co-treated with Deoxycholic Acid co-treated with Chenodeoxycholic Acid co-treated with Glycodeoxycholic Acid co-treated with Glycocholic Acid] results in increased expression of JUN mRNA (PMID 32152650)
- [Glycochenodeoxycholic Acid co-treated with Deoxycholic Acid co-treated with Chenodeoxycholic Acid co-treated with Glycodeoxycholic Acid co-treated with Glycocholic Acid co-treated with 6-hydroxy-5-((p- sulfophenyl)azo)-2-naphthalenesulfonic acid disodium salt] results in increased expression of JUN mRNA (PMID 33819548)
- [Glycochenodeoxycholic Acid co-treated with Deoxycholic Acid co-treated with Chenodeoxycholic Acid co-treated with Glycodeoxycholic Acid co-treated with Glycocholic Acid co-treated with Acetaminophen] results in increased expression of JUN mRNA (PMID 33819548)
- [Glycochenodeoxycholic Acid co-treated with Deoxycholic Acid co-treated with Chenodeoxycholic Acid co-treated with Glycodeoxycholic Acid co-treated with Glycocholic Acid co-treated with Tartrazine] results in decreased expression of JUN mRNA (PMID 33819548)
- [Glycochenodeoxycholic Acid co-treated with Deoxycholic Acid co-treated with Chenodeoxycholic Acid co-treated with Glycodeoxycholic Acid co-treated with Glycocholic Acid co-treated with Tartrazine] results in increased expression of JUN mRNA (PMID 33819548)
- [Glycochenodeoxycholic Acid co-treated with Deoxycholic Acid co-treated with Chenodeoxycholic Acid co-treated with Glycodeoxycholic Acid co-treated with Glycocholic Acid co-treated with Triclosan] results in increased expression of JUN mRNA (PMID 33819548)
- [Glycochenodeoxycholic Acid co-treated with Deoxycholic Acid co-treated with Chenodeoxycholic Acid co-treated with Glycodeoxycholic Acid co-treated with Glycocholic Acid] results in increased expression of JUN mRNA (PMID 32152650)
- [nefazodone co-treated with Glycochenodeoxycholic Acid co-treated with Deoxycholic Acid co-treated with Chenodeoxycholic Acid co-treated with Glycodeoxycholic Acid co-treated with Glycocholic Acid] results in increased expression of JUN mRNA (PMID 32152650)
- [Atazanavir Sulfate co-treated with Glycochenodeoxycholic Acid co-treated with Deoxycholic Acid co-treated with Chenodeoxycholic Acid co-treated with Glycodeoxycholic Acid co-treated with Glycocholic Acid] results in increased expression of JUND mRNA (PMID 32152650)
- [Cyclosporine co-treated with Glycochenodeoxycholic Acid co-treated with Deoxycholic Acid co-treated with Chenodeoxycholic Acid co-treated with Glycodeoxycholic Acid co-treated with Glycocholic Acid] results in increased expression of JUND mRNA (PMID 32152650)
- [nefazodone co-treated with Glycochenodeoxycholic Acid co-treated with Deoxycholic Acid co-treated with Chenodeoxycholic Acid co-treated with Glycodeoxycholic Acid co-treated with Glycocholic Acid] results in increased expression of JUND mRNA (PMID 32152650)
- [Acetaminophen co-treated with Glycochenodeoxycholic Acid co-treated with Deoxycholic Acid co-treated with Chenodeoxycholic Acid co-treated with Glycodeoxycholic Acid co-treated with Glycocholic Acid] results in decreased expression of KCNJ16 mRNA (PMID 34589561)
- [6-hydroxy-5-((p- sulfophenyl)azo)-2-naphthalenesulfonic acid disodium salt co-treated with Glycochenodeoxycholic Acid co-treated with Deoxycholic Acid co-treated with Chenodeoxycholic Acid co-treated with Glycodeoxycholic Acid co-treated with Glycocholic Acid] results in decreased expression of KIF14 mRNA (PMID 34589561)
- [6-hydroxy-5-((p- sulfophenyl)azo)-2-naphthalenesulfonic acid disodium salt co-treated with Glycochenodeoxycholic Acid co-treated with Deoxycholic Acid co-treated with Chenodeoxycholic Acid co-treated with Glycodeoxycholic Acid co-treated with Glycocholic Acid] results in decreased expression of KIF20A mRNA (PMID 34589561)
- [Acetaminophen co-treated with Glycochenodeoxycholic Acid co-treated with Deoxycholic Acid co-treated with Chenodeoxycholic Acid co-treated with Glycodeoxycholic Acid co-treated with Glycocholic Acid] results in increased expression of KITLG mRNA (PMID 34589561)
- [Glycochenodeoxycholic Acid co-treated with Deoxycholic Acid co-treated with Chenodeoxycholic Acid co-treated with Glycodeoxycholic Acid co-treated with Glycocholic Acid] results in decreased expression of KMO mRNA (PMID 34589561)
- [6-hydroxy-5-((p- sulfophenyl)azo)-2-naphthalenesulfonic acid disodium salt co-treated with Glycochenodeoxycholic Acid co-treated with Deoxycholic Acid co-treated with Chenodeoxycholic Acid co-treated with Glycodeoxycholic Acid co-treated with Glycocholic Acid] results in increased expression of KRT222 mRNA (PMID 34589561)
- [Glycochenodeoxycholic Acid co-treated with Deoxycholic Acid co-treated with Chenodeoxycholic Acid co-treated with Glycodeoxycholic Acid co-treated with Glycocholic Acid] results in increased expression of KRT222 mRNA (PMID 34589561)
- [Glycochenodeoxycholic Acid co-treated with Deoxycholic Acid co-treated with Chenodeoxycholic Acid co-treated with Glycodeoxycholic Acid co-treated with Glycocholic Acid co-treated with Acetaminophen] results in decreased expression of KYNU mRNA (PMID 33819548)
- [Glycochenodeoxycholic Acid co-treated with Deoxycholic Acid co-treated with Chenodeoxycholic Acid co-treated with Glycodeoxycholic Acid co-treated with Glycocholic Acid co-treated with Atazanavir Sulfate] results in increased expression of KYNU mRNA (PMID 33819548)
- [Glycochenodeoxycholic Acid co-treated with Deoxycholic Acid co-treated with Chenodeoxycholic Acid co-treated with Glycodeoxycholic Acid co-treated with Glycocholic Acid co-treated with Cyclosporine] results in increased expression of KYNU mRNA (PMID 33819548)
- [Glycochenodeoxycholic Acid co-treated with Deoxycholic Acid co-treated with Chenodeoxycholic Acid co-treated with Glycodeoxycholic Acid co-treated with Glycocholic Acid co-treated with nefazodone] results in increased expression of KYNU mRNA (PMID 33819548)
- [6-hydroxy-5-((p- sulfophenyl)azo)-2-naphthalenesulfonic acid disodium salt co-treated with Glycochenodeoxycholic Acid co-treated with Deoxycholic Acid co-treated with Chenodeoxycholic Acid co-treated with Glycodeoxycholic Acid co-treated with Glycocholic Acid] results in increased expression of LAMA1 mRNA (PMID 34589561)
- [Triclosan co-treated with Glycochenodeoxycholic Acid co-treated with Deoxycholic Acid co-treated with Chenodeoxycholic Acid co-treated with Glycodeoxycholic Acid co-treated with Glycocholic Acid] results in increased expression of LAMP3 mRNA (PMID 34589561)
- [6-hydroxy-5-((p- sulfophenyl)azo)-2-naphthalenesulfonic acid disodium salt co-treated with Glycochenodeoxycholic Acid co-treated with Deoxycholic Acid co-treated with Chenodeoxycholic Acid co-treated with Glycodeoxycholic Acid co-treated with Glycocholic Acid] results in decreased expression of LBP mRNA (PMID 34589561)
- [Glycochenodeoxycholic Acid co-treated with Deoxycholic Acid co-treated with Chenodeoxycholic Acid co-treated with Glycodeoxycholic Acid co-treated with Glycocholic Acid co-treated with 6-hydroxy-5-((p- sulfophenyl)azo)-2-naphthalenesulfonic acid disodium salt] results in decreased expression of LBP mRNA (PMID 33819548)
- [Glycochenodeoxycholic Acid co-treated with Deoxycholic Acid co-treated with Chenodeoxycholic Acid co-treated with Glycodeoxycholic Acid co-treated with Glycocholic Acid co-treated with Acetaminophen] results in decreased expression of LBP mRNA (PMID 33819548)
- [Glycochenodeoxycholic Acid co-treated with Deoxycholic Acid co-treated with Chenodeoxycholic Acid co-treated with Glycodeoxycholic Acid co-treated with Glycocholic Acid co-treated with Atazanavir Sulfate] results in decreased expression of LBP mRNA (PMID 33819548)
- [Glycochenodeoxycholic Acid co-treated with Deoxycholic Acid co-treated with Chenodeoxycholic Acid co-treated with Glycodeoxycholic Acid co-treated with Glycocholic Acid co-treated with Cyclosporine] results in decreased expression of LBP mRNA (PMID 33819548)
- [Glycochenodeoxycholic Acid co-treated with Deoxycholic Acid co-treated with Chenodeoxycholic Acid co-treated with Glycodeoxycholic Acid co-treated with Glycocholic Acid co-treated with nefazodone] results in decreased expression of LBP mRNA (PMID 33819548)
- [Glycochenodeoxycholic Acid co-treated with Deoxycholic Acid co-treated with Chenodeoxycholic Acid co-treated with Glycodeoxycholic Acid co-treated with Glycocholic Acid] results in decreased expression of LBP mRNA (PMID 33819548)
- [Acetaminophen co-treated with Glycochenodeoxycholic Acid co-treated with Deoxycholic Acid co-treated with Chenodeoxycholic Acid co-treated with Glycodeoxycholic Acid co-treated with Glycocholic Acid] results in increased expression of LCN2 mRNA (PMID 34589561)
- [Tartrazine co-treated with Glycochenodeoxycholic Acid co-treated with Deoxycholic Acid co-treated with Chenodeoxycholic Acid co-treated with Glycodeoxycholic Acid co-treated with Glycocholic Acid] results in increased expression of LCN2 mRNA (PMID 34589561)
- [Glycochenodeoxycholic Acid co-treated with Deoxycholic Acid co-treated with Chenodeoxycholic Acid co-treated with Glycodeoxycholic Acid co-treated with Glycocholic Acid co-treated with Acetaminophen] results in decreased expression of LDLR mRNA (PMID 33819548)
- [Glycochenodeoxycholic Acid co-treated with Deoxycholic Acid co-treated with Chenodeoxycholic Acid co-treated with Glycodeoxycholic Acid co-treated with Glycocholic Acid co-treated with Atazanavir Sulfate] results in increased expression of LDLR mRNA (PMID 33819548)
- [Glycochenodeoxycholic Acid co-treated with Deoxycholic Acid co-treated with Chenodeoxycholic Acid co-treated with Glycodeoxycholic Acid co-treated with Glycocholic Acid co-treated with Cyclosporine] results in increased expression of LDLR mRNA (PMID 33819548)
- [Glycochenodeoxycholic Acid co-treated with Deoxycholic Acid co-treated with Chenodeoxycholic Acid co-treated with Glycodeoxycholic Acid co-treated with Glycocholic Acid co-treated with nefazodone] results in increased expression of LDLR mRNA (PMID 33819548)
- [Tartrazine co-treated with Glycochenodeoxycholic Acid co-treated with Deoxycholic Acid co-treated with Chenodeoxycholic Acid co-treated with Glycodeoxycholic Acid co-treated with Glycocholic Acid] results in decreased expression of LEAP2 mRNA (PMID 34589561)
- [Glycochenodeoxycholic Acid co-treated with Deoxycholic Acid co-treated with Chenodeoxycholic Acid co-treated with Glycodeoxycholic Acid co-treated with Glycocholic Acid co-treated with Acetaminophen] results in decreased expression of LIPC mRNA (PMID 33819548)
- [Glycochenodeoxycholic Acid co-treated with Deoxycholic Acid co-treated with Chenodeoxycholic Acid co-treated with Glycodeoxycholic Acid co-treated with Glycocholic Acid co-treated with Atazanavir Sulfate] results in decreased expression of LIPC mRNA (PMID 33819548)
- [Glycochenodeoxycholic Acid co-treated with Deoxycholic Acid co-treated with Chenodeoxycholic Acid co-treated with Glycodeoxycholic Acid co-treated with Glycocholic Acid co-treated with Cyclosporine] results in decreased expression of LIPC mRNA (PMID 33819548)
- [Glycochenodeoxycholic Acid co-treated with Deoxycholic Acid co-treated with Chenodeoxycholic Acid co-treated with Glycodeoxycholic Acid co-treated with Glycocholic Acid co-treated with nefazodone] results in decreased expression of LIPC mRNA (PMID 33819548)
- [Glycochenodeoxycholic Acid co-treated with Deoxycholic Acid co-treated with Chenodeoxycholic Acid co-treated with Glycodeoxycholic Acid co-treated with Glycocholic Acid co-treated with Tartrazine] results in decreased expression of LIPC mRNA (PMID 33819548)
- [Glycochenodeoxycholic Acid co-treated with Deoxycholic Acid co-treated with Chenodeoxycholic Acid co-treated with Glycodeoxycholic Acid co-treated with Glycocholic Acid] results in decreased expression of LIPC mRNA (PMID 33819548)
- [Acetaminophen co-treated with Glycochenodeoxycholic Acid co-treated with Deoxycholic Acid co-treated with Chenodeoxycholic Acid co-treated with Glycodeoxycholic Acid co-treated with Glycocholic Acid] results in increased expression of LMO4 mRNA (PMID 34589561)
- [Glycochenodeoxycholic Acid co-treated with Deoxycholic Acid co-treated with Chenodeoxycholic Acid co-treated with Glycodeoxycholic Acid co-treated with Glycocholic Acid co-treated with Acetaminophen] results in decreased expression of LY96 mRNA (PMID 33819548)
- [Glycochenodeoxycholic Acid co-treated with Deoxycholic Acid co-treated with Chenodeoxycholic Acid co-treated with Glycodeoxycholic Acid co-treated with Glycocholic Acid co-treated with Atazanavir Sulfate] results in increased expression of LY96 mRNA (PMID 33819548)
- [Glycochenodeoxycholic Acid co-treated with Deoxycholic Acid co-treated with Chenodeoxycholic Acid co-treated with Glycodeoxycholic Acid co-treated with Glycocholic Acid co-treated with Cyclosporine] results in increased expression of LY96 mRNA (PMID 33819548)
- [Glycochenodeoxycholic Acid co-treated with Deoxycholic Acid co-treated with Chenodeoxycholic Acid co-treated with Glycodeoxycholic Acid co-treated with Glycocholic Acid co-treated with nefazodone] results in increased expression of LY96 mRNA (PMID 33819548)
- [Glycochenodeoxycholic Acid co-treated with Deoxycholic Acid co-treated with Chenodeoxycholic Acid co-treated with Glycodeoxycholic Acid co-treated with Glycocholic Acid co-treated with Tartrazine] results in increased expression of LY96 mRNA (PMID 33819548)
- [Cyclosporine co-treated with Glycochenodeoxycholic Acid co-treated with Deoxycholic Acid co-treated with Chenodeoxycholic Acid co-treated with Glycodeoxycholic Acid co-treated with Glycocholic Acid] results in decreased expression of MAF mRNA (PMID 32152650)
- [Glycochenodeoxycholic Acid co-treated with Deoxycholic Acid co-treated with Chenodeoxycholic Acid co-treated with Glycodeoxycholic Acid co-treated with Glycocholic Acid co-treated with 6-hydroxy-5-((p- sulfophenyl)azo)-2-naphthalenesulfonic acid disodium salt] results in decreased expression of MAF mRNA (PMID 33819548)
- [Glycochenodeoxycholic Acid co-treated with Deoxycholic Acid co-treated with Chenodeoxycholic Acid co-treated with Glycodeoxycholic Acid co-treated with Glycocholic Acid co-treated with Acetaminophen] results in increased expression of MAF mRNA (PMID 33819548)
- [Glycochenodeoxycholic Acid co-treated with Deoxycholic Acid co-treated with Chenodeoxycholic Acid co-treated with Glycodeoxycholic Acid co-treated with Glycocholic Acid co-treated with Tartrazine] results in decreased expression of MAF mRNA (PMID 33819548)
- [Glycochenodeoxycholic Acid co-treated with Deoxycholic Acid co-treated with Chenodeoxycholic Acid co-treated with Glycodeoxycholic Acid co-treated with Glycocholic Acid co-treated with Triclosan] results in decreased expression of MAF mRNA (PMID 33819548)
- [nefazodone co-treated with Glycochenodeoxycholic Acid co-treated with Deoxycholic Acid co-treated with Chenodeoxycholic Acid co-treated with Glycodeoxycholic Acid co-treated with Glycocholic Acid] results in decreased expression of MAF mRNA (PMID 32152650)
